The ESCRT-interacting Dense Granule Protein GRA64 (GRA64) Family (TC 9.B.437)
============================================================

Transporter Classification Database family. Class 9: Incompletely Characterized Transport Systems; subclass 9.B: Putative transport proteins.

The ESCRT-interacting Dense Granule Protein GRA64 (GRA64) Family GRA64 (TGME49_202620) is a transmembrane dense granule protein of 330 aas and 2 TMSs, N- and C-terminal, on the parasitophorous vacuolar membrane (PVM) of the intracellular parasite Toxoplasma gondii. It is partially exposed to the host cell cytoplasm in both tachyzoite and bradyzoite parasitophorous vacuoles (Mayoral et al. 2022). GRA64 interacts with components of the host endosomal sorting complexes required for transport (ESCRT) (TC# 3.A.31). Δgra64 tissue cysts, enlarged vesicular structures underneath the cyst membrane, suggesting a role for GRA64 in organizing the recruitment of ESCRT proteins and subsequent intracystic vesicle formation. There seem to be very few homologs of this protein based on NCBI BLAST searchs on 7/1/2022.